Automatic matches of the figure's words to Homo sapiens gene names (unchecked): SMAD2, SMAD3, SMAD4, CDH2, CDH1

Caption: The hypothetical target pathway by which quercetin inhibits TβR and Ang II/AT1 to modulate TGF-β/Smad in MSG-induced pulmonary fibrosis (BioRender was used to make the figure: https://biorender.com)
Paper: An intricate role of Ang II/AT1 in the modulation of monosodium glutamate-induced pulmonary fibrosis by TGF-β/Smad through quercetin. Arnab Banerjee, et al. Sci Rep. 2025;15(NA). PMC12214936, F8
Pathway figure: Hypothetical target pathway by which quercetin inhibits TBR and Ang II/AT1 to modulate TGFB/Smad in MSG-induced pulmonary fibrosis (BioRender was used to make the figure: https://biorender
